Reaction: (13Z)-docosenoyl-CoA (MNXM1103851) + FAD (MNXM1364149) = FADH2 (MNXM1105762) + (2E,13Z)-docosadienoyl-CoA (MNXM145968) + 2 H(+) (MNXM1)
Mass and charge balanced.
Compounds:
- (13Z)-docosenoyl-CoA (MNXM1103851; chebi:74068), C43H72N7O17P3S, charge -4, SMILES CCCCCCCC/C=C\CCCCCCCCCCCC(=O)SCCNC(=O)CCNC(=O)[C@H](O)C(C)(C)COP(=O)([O-])OP(=O)([O-])OC[C@H]1O[C@@H](N2C=NC3=C2N=CN=C3N)[C@H](O)[C@@H]1OP(=O)([O-])[O-]
- FAD (MNXM1364149; chebi:57692), C27H33N9O15P2, charge 0, SMILES CC1=CC2=C(C=C1C)N(C[C@H](O)[C@H](O)[C@H](O)COP(=O)(O)OP(=O)(O)OC[C@H]1O[C@@H](N3C=NC4=C3N=CN=C4N)[C@H](O)[C@@H]1O)C1=NC(=O)NC(=O)C1=N2
- FADH2 (MNXM1105762; chebi:58307), C27H33N9O15P2, charge -2, SMILES CC1=CC2=C(C=C1C)N(C[C@H](O)[C@H](O)[C@H](O)COP(=O)([O-])OP(=O)([O-])OC[C@H]1O[C@@H](N3C=NC4=C3N=CN=C4N)[C@H](O)[C@@H]1O)C1=C(N2)C(=O)NC(=O)N1
- (2E,13Z)-docosadienoyl-CoA (MNXM145968; chebi:76391), C43H70N7O17P3S, charge -4, SMILES CCCCCCCC/C=C\CCCCCCCCC/C=C/C(=O)SCCNC(=O)CCNC(=O)[C@H](O)C(C)(C)COP(=O)([O-])OP(=O)([O-])OC[C@H]1O[C@@H](N2C=NC3=C2N=CN=C3N)[C@H](O)[C@@H]1OP(=O)([O-])[O-]
- H(+) (MNXM1; mnx:PROTON), H, charge 1, SMILES [H+]

The same reaction in each source database:
- BiGG: Flavin adenine dinucleotide reduced + Trans,cis-2,13-docosadienoyl-CoA = Flavin adenine dinucleotide oxidized + Cis-13-docosenoyl-CoA
- VMH: Flavin adenine dinucleotide oxidized + cis-13-docosenoyl-CoA => Flavin adenine dinucleotide reduced + trans,cis-2,13-docosadienoyl-CoA

Names: Medium-Chain Acyl Coenzyme A Dehydrogenase

Source identifiers: BiGG HMR_3218, VMH HMR_3218
MetaNetX MNXR158652
